Targeting the multistepped pathways of IL-1B–mediated inflammation
Therapy of autoinflammatory syndromes. Hal M. Hoffman. J Allergy Clin Immunol. ;124(6):1129-1140. PMC4508191, F2

Targeting the multistepped pathways of IL-1β–mediated inflammation. The inflammasome is an intracellular protein complex that is activated by numerous pathogen-associated molecular patterns (PAMPs) and danger-associated molecular patterns (DAMPs). This activation involves several hypothesized mechanisms, including potassium efflux secondary to ATP-gated channels, reactive oxygen species (ROS), and membrane perturbation. Activation of the inflammasome leads to the cleavage and activation of caspase 1, which cleaves pro–IL-1β to its mature active form, which is subsequently released from the cell. Once released, IL-1β binds to the IL-1 receptor, leading to downstream signaling and a cascade of inflammation involving other proinflammatory cytokines. Pro–IL-1β expression is driven by Toll-like receptor (TLR) activation and autocrine IL-1 receptor activation. There are several points along this pathway that can be targeted to inhibit IL-1–mediated inflammation, including specific inflammasome triggers, common activation mechanisms, specific components of the inflammasome, inflammasome stability, caspase 1, IL-1β release, binding of IL-1β to the IL-1 receptor, IL-1 receptor (IL-1R) signaling transduction, and downstream proinflammatory cytokines. ASC, apoptosis associated speck-like protein including a caspase 1 activation and recruitment domain (CARD); Cardinal, CARD inhibitor of NF-κB activation ligand; HSP90, heat shock protein 90; NF-κB, nuclear factor κ-light chain enhancer of activated B cells; SGT1, suppressor of G2 allele of skp1.

Candidate Homo sapiens genes, from OCR of the figure and alias matching: ATP8A2, TLR1, TLR2, TLR3, TLR4, TLR5, TLR6, TLR7, TLR8, TLR9, TLR10, HSP90AA1, HSP90B1, TRAP1, HSP90AB1, SGTA, SUGT1, ECD, P2RX7, STS, PYCARD, CARD8, LINC00670, NFKB1, CASP1, CASP2, CASP4, CASP5, CASP6, CASP8, CASP9, CASP10, CASP12, CASP14, CASP3, CASP7, IL18, IL6, IL1R1
